Glutamate metabolism in Escherichia coli O157:H7 str. TW14359
Subsystem of iECSP_1301, a genome-scale metabolic model of Escherichia coli O157:H7 str. TW14359. It holds 1 reaction and 2 genes.

- 2-Oxoglutarate + L-Glutamine + H+ + Nicotinamide adenine dinucleotide phosphate - reduced → 2 L-Glutamate + Nicotinamide adenine dinucleotide phosphate in the cytosol. Glutamate synthase (NADPH) (EC 1.4.1.13), encoded by gltB and gltD.

Genes: gltB, gltD